EC 2.8.3.14: 5-hydroxypentanoate CoA-transferase

Reaction catalysed:
- 5-hydroxypentanoate + acetyl-CoA = 5-hydroxy-pentanoyl-CoA + acetate
Other names: 5-hydroxyvalerate CoA-transferase
Comments:
- Propanoyl-CoA, acetyl-CoA, butanoyl-CoA and some other acyl-CoAs can act as substrates, more slowly than 5-hydroxypentanoyl-CoA.
Class: Transferases (EC 2.-.-.-) > Transferring sulfur-containing groups (EC 2.8.-.-) > CoA-transferases (EC 2.8.3.-)
Rhea reactions: 5-hydroxypentanoate + acetyl-CoA = 5-hydroxy-pentanoyl-CoA + acetate (RHEA:23496)
